Reaction: GTP + Cob(I)alamin <-> Triphosphate + Guanosylcobalamin (SABIO-RK)

Lactobacillus reuteri: cob(I)yrinic acid a,c-diamide adenosyltransferase (EC 2.5.1.17), cobA (Q50EJ2). Source: Structural and functional analyses of the human-type corrinoid adenosyltransferase (PduO) from Lactobacillus reuteri (PMID 17988155).
  Cob(I)alamin + GTP => Guanosylcobalamin + Triphosphate; recombinant; pH 8, 37 °C; concentration(GTP) 1e-06 to 0.001 M, kcat/Km(GTP) 18 ± 1 M^-1 s^-1, concentration(Cob(I)alamin) 1e-07 to 1e-05 M, kcat 0.021 ± 0.001 s^-1, Km(GTP) 0.00116 ± 4e-05 M